Pathway figure: Knowledge-To-Action Cycle for the adult CKD Clinical Pathway
Paper: Development and implementation of an online clinical pathway for adult chronic kidney disease in primary care: a mixed methods study. Maoliosa Donald, et al. BMC Med Inform Decis Mak. 2016;16:109. PMC4989366, F1

Caption: Knowledge-To-Action Cycle for the adult CKD Clinical Pathway. Adapted from Straus S, Tetroe J, Graham I. Knowledge translation in health care: moving from evidence to practice. 2nd ed. Chichester, UK: John Wiley & Sons; 2013. p.10
